MNXR97399: Dihydrofolate:NAD+ oxidoreductase

Reaction: NADH (MNXM10) + H(+) (MNXM1) + folate (MNXM617) = 7,8-dihydrofolate (MNXM281) + NAD(+) (MNXM8)
Mass and charge balanced.
Compounds:
- NADH (MNXM10; chebi:57945), C21H27N7O14P2, charge -2, SMILES NC(=O)C1=CN([C@@H]2O[C@H](COP(=O)([O-])OP(=O)([O-])OC[C@H]3O[C@@H](N4C=NC5=C4N=CN=C5N)[C@H](O)[C@@H]3O)[C@@H](O)[C@H]2O)C=CC1
- H(+) (MNXM1; mnx:PROTON), H, charge 1, SMILES [H+]
- folate (MNXM617; chebi:62501), C19H17N7O6, charge -2, SMILES NC1=NC2=C(N=C(CNC3=CC=C(C(=O)N[C@@H](CCC(=O)[O-])C(=O)[O-])C=C3)C=N2)C(=O)N1
- 7,8-dihydrofolate (MNXM281; chebi:57451), C19H19N7O6, charge -2, SMILES NC1=NC2=C(N=C(CNC3=CC=C(C(=O)N[C@@H](CCC(=O)[O-])C(=O)[O-])C=C3)CN2)C(=O)N1
- NAD(+) (MNXM8; chebi:57540), C21H26N7O14P2, charge -1, SMILES NC(=O)C1=CC=C[N+]([C@@H]2O[C@H](COP(=O)([O-])OP(=O)([O-])OC[C@H]3O[C@@H](N4C=NC5=C4N=CN=C5N)[C@H](O)[C@@H]3O)[C@@H](O)[C@H]2O)=C1
EC numbers: 1.5.1.3 (dihydrofolate reductase)

The same reaction in each source database:
- BiGG DHFOR (Dihydrofolate:NAD+ oxidoreductase): 7,8-Dihydrofolate + Nicotinamide adenine dinucleotide = H+ + Nicotinamide adenine dinucleotide - reduced + Folate
- BiGG r0512 (Dihydrofolate:NAD+ oxidoreductase Folate biosynthesis): Nicotinamide adenine dinucleotide - reduced + Folate = 7,8-Dihydrofolate + Nicotinamide adenine dinucleotide
- KEGG R02235 (dihydrofolate:NAD+ oxidoreductase): Dihydrofolate + NAD+ <=> Folate + NADH + H+
- ModelSEED rxn01601 (dihydrofolate:NAD+ oxidoreductase; Dihydrofolate:NAD+ oxidoreductase; R02235): NAD + Dihydrofolate = NADH + H+ + Folate
- VMH r0512: Nicotinamide adenine dinucleotide + 7,8-Dihydrofolate => Nicotinamide adenine dinucleotide - reduced + Folate
